A human disease entry

[Genes]
* CDK10 (cyclin dependent kinase 10)

This disease is Al Kaissi syndrome.
KEGG disease H02493
Category: Congenital malformation

Al Kaissi syndrome (ALKAS) is an autosomal recessive syndrome characterized by growth retardation, spine malformation, facial dysmorphism, and developmental delay. It has been reported that affected individuals harbor mutations in CDK10. CDK10 is a protein kinase that partners with cyclin M to phosphorylate substrates such as ETS2 and PKN2 in order to modulate cellular growth.

[Classification]
* Human diseases in ICD-11 classification > 20 Developmental anomalies > Multiple developmental anomalies or syndromes > LD2F  Syndromes with multiple structural anomalies, without predominant body system involvement

[Cross-references]
* ICD-11: LD2F.1Y
* OMIM: 617694

[References]
* Windpassinger C et al. CDK10 Mutations in Humans and Mice Cause Severe Growth Retardation, Spine Malformations, and Developmental Delays. Am J Hum Genet 101:391-403 (2017) doi:10.1016/j.ajhg.2017.08.003
